Pathway: L-arginine biosynthesis
Organism: Saccharophagus degradans (strain 2-40 / ATCC 43961 / DSM 17024)

Class: Amino-acid biosynthesis

Sub-pathway: L-arginine from L-ornithine and carbamoyl phosphate
Step 2 of 3: Argininosuccinate synthase, gene argG (Sde_2423), UniProt Q21HZ6, EC 6.3.4.5
  L-citrulline + L-aspartate + ATP = 2-(N(omega)-L-arginino)succinate + AMP + diphosphate + H(+) [RHEA:10932]
  Location: Cytoplasm
  Evidence for the pathway: by sequence model
Step 3 of 3: Argininosuccinate lyase, gene argH (Sde_3670), UniProt Q21EF4, EC 4.3.2.1
  2-(N(omega)-L-arginino)succinate = fumarate + L-arginine [RHEA:24020]
  Location: Cytoplasm
  Evidence for the pathway: by sequence model

Sub-pathway: N(2)-acetyl-L-ornithine from L-glutamate
Step 2 of 4: Acetylglutamate kinase, gene argB (Sde_3675), UniProt Q21EE9, EC 2.7.2.8
  N-acetyl-L-glutamate + ATP = N-acetyl-L-glutamyl 5-phosphate + ADP [RHEA:14629]
  Location: Cytoplasm
  Evidence for the pathway: by sequence model
Step 3 of 4: N-acetyl-gamma-glutamyl-phosphate reductase, gene argC (Sde_0833), UniProt Q21MI4, EC 1.2.1.38
  N-acetyl-L-glutamate 5-semialdehyde + phosphate + NADP(+) = N-acetyl-L-glutamyl 5-phosphate + NADPH + H(+) [RHEA:21588]
  Location: Cytoplasm
  Function: Catalyzes the NADPH-dependent reduction of N-acetyl-5-glutamyl phosphate to yield N-acetyl-L-glutamate 5-semialdehyde.
  Evidence for the pathway: by sequence model
